Target: GABRA1
Organism: Homo sapiens
Identifier: P14867
Protein name: Gamma-aminobutyric acid receptor subunit alpha-1

Regulation collected from pathway and interaction resources:
- PRKACA (cAMP-dependent protein kinase catalytic subunit alpha) inhibits GABRA1 [CA1, Cui2007, Wang; PMID 1321150, 1323140, 2176510]
- PPP3R1 (Calcineurin subunit B type 1) activates GABRA1 [CA1; PMID 12574411, 8888004]
- PRKCG (Protein kinase C gamma type) acts on GABRA1 [HPRD, PhosphoPoint, SPIKE; PMID 12091471, 16713569]
- AP1B1 (AP-1 complex subunit beta-1) inhibits GABRA1 [CA1, Cui2007, Wang; PMID 11050117]
- PCDH19 (Protocadherin-19) activates GABRA1 [SIGNOR; PMID 29360992]
- PPP3CA (Protein phosphatase 3 catalytic subunit alpha) activates GABRA1 [HPRD, Wang; PMID 12574411]
- PRKCA (Protein kinase C alpha type) inhibits GABRA1 [CA1, Cui2007, Wang; PMID 11517239]
- PRKCD (Protein kinase C delta type) acts on GABRA1 [HPRD, PhosphoPoint; PMID 12091471]
- SRC (Proto-oncogene tyrosine-protein kinase Src) activates GABRA1 [CA1, Cui2007, Wang; PMID 7566089]
- Signalling regulators without a cited paper, each activates GABRA1: UBA1, UBE2A, UBE3A [Wang]
- CREB1 (Cyclic AMP-responsive element-binding protein 1) induces transcription of GABRA1 [ExTRI, NTNU.Curated; PMID 18180303]
- E2F4 (Transcription factor E2F4) regulates transcription of GABRA1 [HTRIdb; PMID 17531812]
- Binding partners, no direction known: GABRB2 [BioGRID, HINT; PMID 11278514, 29950725, 32879488, 35803245, 35933426, 37607940]

Intercellular roles and location: cell surface, extracellular, intracellular, ion channel, plasma membrane, receptor, transmembrane, transporter